H2O + Globoside <=> N-Acetyl-D-galactosamine + Globotriaosylceramide
KEGG reaction R05963

Equation:
H2O + Globoside <=> N-Acetyl-D-galactosamine + Globotriaosylceramide

Compounds:
- H2O (C00001, H2O)
- N-Acetyl-D-galactosamine (C01132, C8H15NO6)

Pathways:
- Glycosphingolipid biosynthesis - globo and isoglobo series (map00603)
- Metabolic pathways (map01100)

Enzymes:
- beta-N-acetylhexosaminidase (EC 3.2.1.52)

Orthologs:
- hexosaminidase (HEXA_B, K12373): human HEXA, HEXB; Arabidopsis HEXO2, HEXO3, HEXO1

Comment:
- Same as: R04184
